Reaction: H2O + Methylglyoxal + thio-NAD+ <-> Pyruvate + H+ + thio-NADH (SABIO-RK)
MetaNetX Reaction: MNXR129414

Ovis aries: 2-oxoaldehyde dehydrogenase (NAD+) (EC 1.2.1.23). Source: Alpha-keto aldehyde dehydrogenase, an enzyme that catalyzes the enzymic oxidation of methylglyoxal to pyruvate (PMID 4383524).
  thio-NAD+ + Methylglyoxal + H2O => Pyruvate + H+ + thio-NADH; tissue liver; rate law Michaelis-Menten; pH 8.5, 30 °C; Vmax 2.667e-07 mol s^-1 g^-1, concentration(Methylglyoxal) 0.0046 M, concentration(unknown compound) 0.1 mg/ml, concentration(thio-NAD+) 3.4e-05 to 0.00052 M, Km(thio-NAD+) 0.000667 M